COX16: pathway-derived functional interactions
Reactome functional interaction network. Organism: Homo sapiens.

COX16 acts on [catalysis, same complex] COA3.
COX16 acts on [catalysis] CMC1, COA1, COX14, COX17, COX20, COX4I1, COX4I2, COX5A, COX6C, COX7B, COX7C, COX8A, COX8C, MT-CO1, MT-CO2, SMIM20, SURF1, TIMM21, TMEM177.
COX16 is functionally linked, without direction, to [same complex] COA5, COQ10A, COQ10B, COX11, COX15, COX19, SCO1, SCO2.